Organism: Escherichia coli O8 (strain IAI1)

Sub-pathway: 3-deoxy-D-manno-octulosonate from D-ribulose 5-phosphate
Step 2 of 3: 2-dehydro-3-deoxyphosphooctonate aldolase, gene kdsA (ECIAI1_1236), UniProt B7LXX2, EC 2.5.1.55
  D-arabinose 5-phosphate + phosphoenolpyruvate + H2O = 3-deoxy-alpha-D-manno-2-octulosonate-8-phosphate + phosphate [RHEA:14053]
  Location: Cytoplasm
  Evidence for the pathway: by sequence model

Pathway: 3-deoxy-D-manno-octulosonate biosynthesis (carbohydrate biosynthesis) in Escherichia coli O8 (strain IAI1).
